Pathway: (R)-pantothenate biosynthesis
Organism: Oryza sativa subsp. japonica (Rice)

Class: Cofactor biosynthesis

Sub-pathway: (R)-pantoate from 3-methyl-2-oxobutanoate
Step 1 of 2: 3-methyl-2-oxobutanoate hydroxymethyltransferase 1, mitochondrial, gene KPHMT1 (Os01g0225400), UniProt Q9AWZ8, EC 2.1.2.11
  (6R)-5,10-methylene-5,6,7,8-tetrahydrofolate + 3-methyl-2-oxobutanoate + H2O = 2-dehydropantoate + (6S)-5,6,7,8-tetrahydrofolate [RHEA:11824]
  Cofactors: Mg(2+)
  Location: Mitochondrion
  Function: Catalyzes the reversible reaction in which hydroxymethyl group from 5,10-methylenetetrahydrofolate is transferred onto alpha-ketoisovalerate to form ketopantoate.
Step 1 of 2: 3-methyl-2-oxobutanoate hydroxymethyltransferase 2, mitochondrial, gene KPHMT2 (Os01g0225500), UniProt Q9AWZ7, EC 2.1.2.11
  (6R)-5,10-methylene-5,6,7,8-tetrahydrofolate + 3-methyl-2-oxobutanoate + H2O = 2-dehydropantoate + (6S)-5,6,7,8-tetrahydrofolate [RHEA:11824]
  Cofactors: Mg(2+)
  Location: Mitochondrion

Sub-pathway: (R)-pantothenate from (R)-pantoate and beta-alanine
Step 1 of 1: Pantoate--beta-alanine ligase, gene PANC (Os03g0851800), UniProt O24210, EC 6.3.2.1
  (R)-pantoate + beta-alanine + ATP = (R)-pantothenate + AMP + diphosphate + H(+) [RHEA:10912]
  Location: Cytoplasm, cytosol
